Lyrm1: innate immunity interactions
Curated in InnateDB. Organism: Mus musculus.

- Lyrm1 interacts with Cebpd (physical association; Lyrm1 dna). chromatin immunoprecipitation array, macrophage, bone marrow, PMID 19270711